Organism: Homo sapiens

Complexes listed under this subunit:
[this subunit] channel complex: [this subunit] x4 [ComplexPortal, PDB; PMID 19555650, 17178405, 22006928, 21358644, 14755292, 25580535, 39085604, 19181406; PDB:8uc8, PDB:5u6o, PDB:6uqg, PDB:8uc7, PDB:8t4m, PDB:9bc6, PDB:8t4y, PDB:9bc7]

Subunit: HCN1